Pathway figure: Artemisinin structure and simplified biosynthetic pathway
Paper: Artemisinin production in Artemisia annua: studies in planta and results of a novel delivery method for treating malaria and other neglected diseases. Pamela J. Weathers, et al. Phytochem Rev. ;10(2):173-183. PMC3106422, F1

Caption: Artemisinin structure and simplified biosynthetic pathway. ADS amorphadiene synthase, Aldh1 aldehyde dehydrogenase 1, CYP CYP71AV1, DBR2 double bond reductase 2, DMAPP dimethylallyl diphosphate, DXS 1-deoxyxylulose 5-phosphate synthase, DXR 1-deoxyxylulouse 5-phosphate reductoisomerase, HMGR 3-hydroxy- 3-methylglutaryl-CoA reductase, IPP isopentenyl diphosphate, MEP methyl erythritol phosphate, MVA mevalonic acid
